LIX1L-AS1 (Homo sapiens): relations recorded in Comparative Toxicogenomics Database

LIX1L-AS1 is affected by sodium arsenite [PMID 34032870].